CAMK1G (Homo sapiens): relations recorded in Comparative Toxicogenomics Database
Gene-to-gene relations here were derived automatically, often by joining two papers through a shared chemical. They need not mean that one gene acts on the other.

CAMK1G is affected by CGP 52608 [PMID 28238834]; N(alpha)-methyl-L-tryptophan [PMID 31054353]; S-(1,2-dichlorovinyl)-L-cysteine [PMID 35811015]; Zinc deficiency [PMID 22171008]; aflatoxin B1 [PMID 21641981]; atrazine [PMID 22378314]; benzo[a]pyrene [PMID 27901495, 35870112]; cobalt dichloride [PMID 19376846]; lipopolysaccharide [PMID 35811015]; valproic acid [PMID 29154799].
CAMK1G is in a complex with RORA.